L21_leader regulon
Streptococcus gallolyticus UCN34, RegPrecise 3

Biological process: Ribosome biogenesis
Regulator family: RF00559
Regulog: L21_leader - Streptococcaceae
Regulator type: RNA regulatory element
Size: 3 genes in 1 operons
Method: comparative genomics reconstruction; positions are relative to the first gene's start codon

Regulated operons:
- rplU-ysxB-rpmA. Element: ACATCCTGTGCAACC... at -111 (score 51.8). Genes: rplU (GALLO_1343): LSU ribosomal protein L21p; ysxB (GALLO_1342): putative ribosome-associated protein; rpmA (GALLO_1341): LSU ribosomal protein L27p.
